Candidate Homo sapiens genes, from OCR of the figure and alias matching: TLR4, IK, NEB, SIRT1
Candidate Mus musculus genes, from OCR of the figure and alias matching: Tlr4, Ik, ba, Neb, 106821731, Sirt1

Caption: Antimicrobial, antivirus, antioxidant mechanism of parts phytochemicals. Phytochemicals exert antimicrobial effect by inhibiting NF-kB signaling, and function as antioxidant role by activating Nrf2-HO-1 pathway. Phytochemicals show antivirus function relying on STAT pathway. Other pathways such as cAMP-PKA and AMPK/SIRT1 are also involved in antimicrobial, antivirus or antioxidant effects.
Paper: Pharmacological Applications and Action Mechanisms of Phytochemicals as Alternatives to Antibiotics in Pig Production. Lexing Li, et al. Front Immunol. 2021;12:798553. PMC8695855, F1
Pathway figure: Pharmacological Applications and Action Mechanisms of Phytochemicals as Alternatives to Antibiotics in Pig Production
